pathway: D-Arginine and D-ornithine metabolism

ModelSEED model template for microbial. Each reaction is followed by the functional roles that bring it into a model.

L-Arginine <=> D-Arginine (rxn00406; conditional)
H2O + D-Arginine <=> Urea + D-Ornithine (rxn01779; conditional)
H2O + O2 + D-Ornithine <=> NH3 + H2O2 + 2-Oxo-5-aminovalerate (rxn01778; conditional)
Ornithine <=> D-Ornithine (rxn00472; conditional)
D-Ornithine <=> 2,4-Diaminopentanoate (rxn01780; conditional)
  requires: D-ornithine 4,5-aminomutase (EC 5.4.3.5)
H2O + NAD + 2,4-Diaminopentanoate <=> NADH + NH3 + H+ + 2-Amino-4-oxopentanoate (rxn02930; conditional)
H2O + NADP + 2,4-Diaminopentanoate <=> NADPH + NH3 + H+ + 2-Amino-4-oxopentanoate (rxn02931; conditional)
H2O + O2 + D-Arginine <=> NH3 + H2O2 + 2-Oxo-5-guanidinopentanoate (rxn02091; conditional)
D-Ornithine + 2-Oxo acid <=> 2-Oxo-5-aminovalerate + D-Amino acid (rxn06168; conditional)
  requires: D-amino-acid transaminase (EC 2.6.1.21)
D-Arginine + 2-Oxo acid <=> 2-Oxo-5-guanidinopentanoate + D-Amino acid (rxn06281; conditional)
  requires: D-amino-acid transaminase (EC 2.6.1.21)